Integrated immunopathogenic mechanisms of the gluten-driven gut-thyroid axis
Beyond celiac disease: the potential role of gluten in Hashimoto’s thyroiditis. Xingye Fan, et al. Front Endocrinol (Lausanne). 2026 May 01;17(NA). PMC13175855, F1

Integrated immunopathogenic mechanisms of the gluten-driven gut-thyroid axis. In genetically susceptible individuals, gluten exposure may promote dysbiosis, barrier dysfunction, mucosal immune activation, and systemic inflammatory spillover. These processes may converge with molecular mimicry and defective immune regulation to facilitate thyroid autoimmunity. The strongest evidence supports this pathway in CD, whereas its relevance to isolated HT is best interpreted as biologically plausible but not yet definitive

Text mining of the figure suggests these Homo sapiens genes: APC, TG, TPO, FOXP3, HT
